Osmoregulated periplasmic glucan (OPG) biosynthesis in Shewanella baltica (strain OS223)

Class: Glycan metabolism

Member: Glucans biosynthesis protein G, gene opgG (Sbal223_2397), UniProt B8E7D3
  Location: Periplasm
  Function: Involved in the biosynthesis of osmoregulated periplasmic glucans (OPGs).
  Evidence for the pathway: by sequence model
Member: Glucans biosynthesis glucosyltransferase H, gene opgH (Sbal223_2396), UniProt B8E7D2, EC 2.4.1.-
  Location: Cell inner membrane; Multi-pass membrane protein
  Function: Involved in the biosynthesis of osmoregulated periplasmic glucans (OPGs).
  Evidence for the pathway: by sequence model
